Equation: 2-ethylhexyl sulfate + 2-oxoglutarate + O2 = 2-ethylhexanal + sulfate + succinate + CO2 + H(+)
Left side:
- 2-ethylhexyl sulfate [2-ethylhexyl sulfate(1−)]: CHEBI:87808; formula C8H17O4S, charge -1; SMILES CCCCC(CC)COS(=O)(=O)[O-]
- 2-oxoglutarate [2-oxoglutarate(2−)]: CHEBI:16810; formula C5H4O5, charge -2; SMILES O=C([O-])CCC(=O)C(=O)[O-]
- O2 [dioxygen]: CHEBI:15379; formula O2, charge 0; SMILES O=O
Right side:
- 2-ethylhexanal: CHEBI:87809; formula C8H16O, charge 0; SMILES CCCCC(C=O)CC
- sulfate: CHEBI:16189; formula O4S, charge -2; SMILES O=S(=O)([O-])[O-]
- succinate [succinate(2−)]: CHEBI:30031; formula C4H4O4, charge -2; SMILES O=C([O-])CCC(=O)[O-]
- CO2 [carbon dioxide]: CHEBI:16526; formula CO2, charge 0; SMILES O=C=O
- H(+) [hydron]: CHEBI:15378; formula H, charge 1; SMILES [H+]
Reaction SMILES (left to right): CCCCC(CC)COS(=O)(=O)[O-].O=C([O-])CCC(=O)C(=O)[O-].O=O>>CCCCC(C=O)CC.O=S(=O)([O-])[O-].O=C([O-])CCC(=O)[O-].O=C=O.[H+]
Status: approved, chemically balanced.
Specific form of: a primary linear alkyl sulfate ester + 2-oxoglutarate + O2 = an aldehyde + sulfate + succinate + CO2 + H(+) (RHEA:65716)

Enzymes curated in Swiss-Prot (4 proteins, 4 organisms):
- Mycobacterium tuberculosis (strain ATCC 25618 / H37Rv): Rv3406 (P9WKZ1; experimental; PMID:23762287, PMID:25427196)
- Pseudomonas putida (Arthrobacter siderocapsulatus): atsK (Q9WWU5; experimental; PMID:10913158)
- Mycobacterium bovis (strain ATCC BAA-935 / AF2122/97): BQ2027_MB3440 (P65076; by similarity)
- Mycobacterium tuberculosis (strain CDC 1551 / Oshkosh): MT3514 (P9WKZ0; by similarity)

Literature: PMID:15023059, PMID:25427196, PMID:10913158, PMID:23762287

Enzyme classification: EC 1.14.11.77, alkyl sulfatase
Cross-references: MetaCyc RXN-20181
Rhea entry RHEA:47620.
